Text mining of the figure suggests these Homo sapiens genes: ME1, ALDOC, ALDOA, PGK1, LDHA, PKM, GSS, PDK1, GSR, HMGCS1, OGDH, ACLY, FASN

Caption: A simplified diagram representing some relevant anabolic and catabolic pathways intersecting at mitochondria that may be relevant in metabolic plasticity of BC-K562 cells and the paradoxical effects of drugs under hypoxia. The Krebs cycle can operate as a source of biosynthetic precursors through cataplerotic pathways such as citrate efflux, but must be compensated by anaplerotic pathways such as glutaminolysis as a source of 2-oxoglutarate (2-OG). A truncated Krebs cycle may operate in reverse sense even under complete absence of oxygen (anoxic glutaminolysis), or may operate in forward sense, generating FADH from succinate at ETC complex II, even with very low oxygen (forward Krebs glutaminolysis). However, forward Krebs glutaminolysis coupled to citrate efflux requires continuous supply of acetyl-CoA. This is inhibited by ATO and improved by DCA. In addition, ATO partially inhibits 2-oxoglutarate-dehydogenase (2-OGDH). ROS-mediated damage to the ETC by ATO and CCCP may be reduced under lack of oxygen. The graph shows in light pink some genes significantly upregulated under hypoxia compared to normoxia (p-value < 0.05) in untreated BC-K562 cells (GSE144527), and how citrate efflux appears coupled to cholesterol and fatty acid synthesis. PPP pentose phosphate pathway, MCT1 monocarboxylate transporter1 /SLC16A1, HMG-CoA hydroxy-methyl-glutaryl-CoA, and the remaining are conventional gene symbols (https://www.genecards.org)
Paper: Metabolic plasticity in blast crisis-chronic myeloid leukaemia cells under hypoxia reduces the cytotoxic potency of drugs targeting mitochondria. Luciana S. Salaverry, et al. Discov Oncol. 2022 Dec;13:60. PMC9270554, F7
Pathway figure: Metabolic plasticity in blast crisis-chronic myeloid leukaemia cells under hypoxia reduces the cytotoxic potency of drugs targeting mitochondria
